# carboxy-cis,cis-muconate cyclase
EC 5.5.1.5
Class: Isomerases > Intramolecular lyases > Intramolecular lyases (only sub-subclass identified to date)
Systematic name: 3-carboxy-2,5-dihydro-5-oxofuran-2-acetate lyase (ring-opening)
Also called: 3-carboxymuconate cyclase; 3-carboxy-2,5-dihydro-5-oxofuran-2-acetate lyase (decyclizing)

## Reaction
* 3-carboxy-2,5-dihydro-5-oxofuran-2-acetate = 3-carboxy-cis,cis-muconate

## Reactions in KEGG
* 3-Carboxy-2,5-dihydro-5-oxofuran-2-acetate <=> 3-Carboxy-cis,cis-muconate (R03308)

## Substrates
* 3-carboxy-2,5-dihydro-5-oxofuran-2-acetate

## Products
* 3-carboxy-cis,cis-muconate

## Pathways
* Benzoate degradation (map00362)
* Microbial metabolism in diverse environments (map01120)

## Orthologs
* carboxy-cis,cis-muconate cyclase (CMLE, K14334)

## History
* EC 5.5.1.5 created 1972

## References
* GROSS SR et al. The metabolism of protocatechuic acid by Neurospora. J Biol Chem 219:781-96 (1956) PMID:13319299
